Candidate Homo sapiens genes, from OCR of the figure and alias matching: BDNF, RAC1, LIMK1, MTOR
Candidate Mus musculus genes, from OCR of the figure and alias matching: Bdnf, Rac1, Limk1, Mtor

Caption: The figure above summarizes the effects of OST in OVX mice. Chronic OST treatment led to changes in the levels of synaptic proteins in the hippocampus and at least some of these effects require BDNF/TrkB signaling. OST interacts with BDNF and ERα, leading to activation of downstream signals to improve cognitive impairment and ameliorate depression-like behaviors observed in OXV mice. OST caused increase in the release of BDNF, which then binds to and activates its surface receptor, TrkB then activates one of its two major downstream signaling cascades, ERK-Akt. This pathway converges onto the mammalian/mechanistic target of rapamycin (mTOR), a key regulator of protein synthesis and synaptic plasticity. This event leads to disinhibition of synaptic protein translation (e.g., GluA1, PSD95, Kal7), which leads to synaptogenesis. The interaction of BDNF with Kal7 also influenced the Rac1/LIMK1/Cofilin pathway. OST-mediated changes in the levels of Rac1 also suggest that OVX-induced perturbation of hippocampal synaptic connectivity was reversed by treatment with OST, through functional modifications of neuronal networks in the brain. This suggests that the effects of OST on hippocampus-related behavior is in part due to the effects on the connectivity of neurons in this brain region.
Paper: Osthole Ameliorates Estrogen Deficiency-Induced Cognitive Impairment in Female Mice. Frank Adu-Nti, et al. Front Pharmacol. 2021;12:641909. PMC8134730, F7
Pathway figure: Osthole Ameliorates Estrogen Deficiency-Induced Cognitive Impairment in Female Mice
